Organism: Escherichia coli str. K-12 substr. MG1655
Source: Abasy Atlas
Method: natural decomposition of the regulatory network into locally independent modules

Genes:
- pepA: aminopeptidase A/I

Regulatory module: Module M56.48: plasmid maintenance
Enriched processes: plasmid maintenance (GO:0006276, q = 2.4e-02); DNA recombination (GO:0006310, q = 4.8e-02); transcription antitermination (GO:0031564, q = 2.4e-02); plasmid recombination (GO:0042150, q = 1.2e-02); peptide catabolic process (GO:0043171, q = 9.0e-03)
